Xaa-Arg dipeptidase
Rhea reaction RHEA:59624

Enzyme classification: EC 3.4.13.4, Xaa-Arg dipeptidase
Equation: N(2)-(4-aminobutanoyl)-L-ornithine + H2O = 4-aminobutanoate + L-ornithine
Participants:
- N(2)-(4-aminobutanoyl)-L-ornithine [N2-(4-aminobutanoyl)-L-ornithine(1+)]: CHEBI:143160; formula C9H20N3O3, charge 1; SMILES [NH3+]CCCC(=O)N[C@@H](CCC[NH3+])C(=O)[O-]
- H2O [water]: CHEBI:15377; formula H2O, charge 0; SMILES O
- 4-aminobutanoate [γ-aminobutyric acid zwitterion]: CHEBI:59888; formula C4H9NO2, charge 0; SMILES [NH3+]CCCC(=O)[O-]
- L-ornithine [L-ornithinium(1+)]: CHEBI:46911; formula C5H13N2O2, charge 1; SMILES [NH3+]CCC[C@H]([NH3+])C(=O)[O-]
Reaction SMILES (left to right): [NH3+]CCCC(=O)N[C@@H](CCC[NH3+])C(=O)[O-].[H]O[H]>>[NH3+]CCCC(=O)[O-].[NH3+]CCC[C@H]([NH3+])C(=O)[O-]
Status: approved, chemically balanced.

Enzymes curated in Swiss-Prot (2 proteins, 2 organisms):
- Homo sapiens (Human): PM20D2, Xaa-Arg dipeptidase (Q8IYS1; physiological direction left-to-right; experimental; PMID:24891507)
- Mus musculus (Mouse): Pm20d2, Xaa-Arg dipeptidase (A3KG59; physiological direction left-to-right; experimental; PMID:24891507)

Literature: PMID:24891507, PMID:5436646
